MNXR123564: cis,cis-delta19,37-3-oxo-C56:2-[acyl-carrier protein] reductase

Reaction: a cis,cis-delta19,37-3-hydroxy-C56:2-[acp] (MNXM11039) + NADP(+) (MNXM5) = a cis,cis-delta19,37-3-oxo-C56:2-[acp] (MNXM11040) + H(+) (MNXM1) + NADPH (MNXM738702)
Mass and charge balanced.
Compounds:
- a cis,cis-delta19,37-3-hydroxy-C56:2-[acp] (MNXM11039; metacycM:cis-cis-D19-37-3-hydroxyC56-2-ACPs), C70H131N3O10PS*2, charge -1, SMILES [*]N[C@@H](COP(=O)([O-])OCC(C)(C)[C@@H](O)C(=O)NCCC(=O)NCCSC(=O)C[C@H](O)CCCCCCCCCCCCCCC/C=C\CCCCCCCCCCCCCCCC/C=C\CCCCCCCCCCCCCCCCCC)C([*])=O
- NADP(+) (MNXM5; chebi:58349), C21H25N7O17P3, charge -3, SMILES NC(=O)C1=CC=C[N+]([C@@H]2O[C@H](COP(=O)([O-])OP(=O)([O-])OC[C@H]3O[C@@H](N4C=NC5=C4N=CN=C5N)[C@H](OP(=O)([O-])[O-])[C@@H]3O)[C@@H](O)[C@H]2O)=C1
- a cis,cis-delta19,37-3-oxo-C56:2-[acp] (MNXM11040; metacycM:cis-cis-D19-37-3-oxo-C56-2-ACPs), C70H129N3O10PS*2, charge -1, SMILES [*]N[C@@H](COP(=O)([O-])OCC(C)(C)[C@@H](O)C(=O)NCCC(=O)NCCSC(=O)CC(=O)CCCCCCCCCCCCCCC/C=C\CCCCCCCCCCCCCCCC/C=C\CCCCCCCCCCCCCCCCCC)C([*])=O
- H(+) (MNXM1; mnx:PROTON), H, charge 1, SMILES [H+]
- NADPH (MNXM738702; chebi:57783), C21H26N7O17P3, charge -4, SMILES NC(=O)C1=CN([C@@H]2O[C@H](COP(=O)([O-])OP(=O)([O-])OC[C@H]3O[C@@H](N4C=NC5=C4N=CN=C5N)[C@H](OP(=O)([O-])[O-])[C@@H]3O)[C@@H](O)[C@H]2O)C=CC1
EC numbers: 1.1.1.100 (3-oxoacyl-[acyl-carrier-protein] reductase); 1.1.1.M9

The same reaction in each source database:
- MetaCyc RXN1G-409: a cis,cis-delta19,37-3-hydroxy-C56:2-[acp] + NADP+ <= a cis,cis-delta19,37-3-oxo-C56:2-[acp] + NADPH + H+
- ModelSEED rxn26648 (cis,cis-delta19,37-3-oxo-C56:2-[acyl-carrier protein] reductase; RXN1G-409.c): NADPH + H+ + a cis,cis-delta19,37-3-oxo-C56:2-[acp] = NADP + a cis,cis-delta19,37-3-hydroxy-C56:2-[acp]
- ModelSEED rxn38626 (cis,cis-delta19,37-3-oxo-C56:2-[acyl-carrier protein] reductase; RXN1G-409.d): NADPH + H+ + a cis,cis-delta19,37-3-oxo-C56:2-[acp] = NADP + a cis,cis-delta19,37-3-hydroxy-C56:2-[acp]
- ModelSEED rxn38627 (cis,cis-delta19,37-3-oxo-C56:2-[acyl-carrier protein] reductase; RXN1G-409.m): NADPH + H+ + a cis,cis-delta19,37-3-oxo-C56:2-[acp] = NADP + a cis,cis-delta19,37-3-hydroxy-C56:2-[acp]
- ModelSEED rxn38628 (cis,cis-delta19,37-3-oxo-C56:2-[acyl-carrier protein] reductase; RXN1G-409.n): NADPH + H+ + a cis,cis-delta19,37-3-oxo-C56:2-[acp] = NADP + a cis,cis-delta19,37-3-hydroxy-C56:2-[acp]
